Tylactone (cpd08797) in ModelSEED biochemistry

formula C23H38O5, charge 0, mass 394.0; SMILES CC[C@H]1C[C@@H](C)C(=O)/C=C/C(C)=C/[C@H](C)[C@@H](CC)OC(=O)C[C@@H](O)[C@H](C)[C@H]1O; InChIKey YJSXTLYNFBFHAT-HJOMEYPASA-N

Synonyms: (4R,5S,6S,7S,9R,11E,13E,15S,16R)-7,16-diethyl-4,6-dihydroxy-5,9,13,15-tetramethyloxacyclohexadeca-11,13-diene-2,10-dione; 20-Deoxo-12,13-desepoxy-12,13-dehydrorosaranolide; 20-Dsdr; 20-deoxo-23-deoxytylonolide; Protylonolide; protorosanolide; protylonolide

KEGG C12000; MetaCyc CPD-15948; ChEBI 29700

Formed in:
- 2 Malonyl-CoA + Propionyl-CoA + 5 Methylmalonyl-CoA <=> 8 CoA + 7 CO2 + Tylactone (rxn04309)
- 7 NADPH + 15 H+ + 2 Malonyl-CoA + 5 Methylmalonyl-CoA + Ethylmalonyl-CoA => 3 H2O + 7 NADP + 8 CoA + 8 CO2 + Tylactone (rxn15614)
- 7 NADPH + 15 H+ + 2 Malonyl-CoA + 5 L-methylmalonyl-CoA + Ethylmalonyl-CoA => 3 H2O + 7 NADP + 8 CoA + 8 CO2 + Tylactone (rxn15615)
- 7 NADPH + 15 H+ + 2 Malonyl-CoA + Ethylmalonyl-CoA => 3 H2O + 7 NADP + 8 CoA + 8 CO2 + Tylactone (rxn41716)
Consumed in:
- dTDP-D-mycaminose + Tylactone <=> H+ + dTDP + 5-O-beta-D-Mycaminosyltylactone (rxn04311, EC 2.4.1.316)
- dTDP-alpha-D-desosamine + Tylactone <=> H+ + dTDP + 20-deoxo-20-dihydro-12,13-deepoxyrosamicin (rxn43987)